PTX3
Type: protein
Organism: Homo sapiens
Identifier: P26022
Protein name: Pentraxin-related protein PTX3

Curated causal relations that act on it:
- hsa-miR-101-3p (microRNA) destabilizes PTX3 by post transcriptional regulation.
  Evidence (PMID 39559327; Homo sapiens, HEK-293T cell): MiR-101-3p suppresses proliferation of orbital fibroblasts by targeting pentraxin-3 in thyroid eye disease